Curated chemical-gene interactions, Comparative Toxicogenomics Database
Organism: Danio rerio

Effects on cell and tissue processes:
- [ciglitazone affects lipid metabolic process] which results in increased abundance of the compound, in Blastula (PMID 31385694)
- ciglitazone inhibits the reaction [[tris(1,3-dichloro-2-propyl)phosphate affects lipid metabolic process] which results in decreased abundance of the compound], in Blastula (PMID 31385694)
- [tris(1,3-dichloro-2-propyl)phosphate affects lipid metabolic process] which results in decreased abundance of the compound, in Blastula (PMID 31385694)
- tris(1,3-dichloro-2-propyl)phosphate inhibits the reaction [[ciglitazone affects lipid metabolic process] which results in increased abundance of the compound], in Blastula (PMID 31385694)

Compound: Cytidine Diphosphate Choline (MeSH D003566)
